Reactions and enzymes of one metabolic pathway
- 5-dehydro-4-deoxyglucarate dehydratase (EC 4.2.1.41) [Bacillus subtilis subsp. subtilis str. 168 ycbC]: 5-Dehydro-4-deoxy-D-glucarate = 2,5-dioxopentanoate + H2O + CO2
   note: natural substrates
   ids: KEGG R02279; MetaCyc 4.2.1.41-RXN; SABIO-RK 2244; BRENDA BR420
- galactarate dehydratase (EC 4.2.1.42) [Escherichia coli K-12 garD; Bacillus subtilis subsp. subtilis str. 168 garD]: galactarate = (2R,3S)-2,3-dihydroxy-5-oxohexanedioate + H2O
   note: natural substrates
   ids: KEGG R05608; MetaCyc GALACTARDEHYDRA-RXN; SABIO-RK 5206; BRENDA BR421
- succinate-semialdehyde dehydrogenase [NAD(P)+] (EC 1.2.1.16) [Saccharomyces cerevisiae S288C UGA2; Escherichia coli K-12 sad]; succinate-semialdehyde dehydrogenase (NAD+) (EC 1.2.1.24) [Homo sapiens ALDH2, ALDH5A1; Mus musculus Aldh2, Aldh5a1; Escherichia coli K-12 puuC; Arabidopsis thaliana ALDH5F1]; 2,5-dioxovalerate dehydrogenase (EC 1.2.1.26) [Bacillus subtilis subsp. subtilis str. 168 gucD]; aldehyde dehydrogenase (NAD+) (EC 1.2.1.3) [Homo sapiens ALDH1A1, ALDH1B1, ALDH3A2, ALDH3B2, ALDH7A1, ALDH9A1, ALDH2; Mus musculus Aldh1a1, Aldh1a7, Aldh1b1, Aldh3a2, Aldh3b2, Aldh3b3, Aldh7a1, Aldh9a1, Aldh2; Saccharomyces cerevisiae S288C ALD2, ALD3, HFD1; Arabidopsis thaliana ALDH22A1, ALDH2B4, ALDH2B7, ALDH2C4, ALDH3F1, ALDH3H1, ALDH3I1, ALDH7B4; Bacillus subtilis subsp. subtilis str. 168 ywdH, aldX, dhaS, aldY]: 2,5-dioxopentanoate + NADP+ + H2O = 2-oxoglutarate + NADPH + H+
   note: natural substrates
   ids: KEGG R00264; MetaCyc 25-DIOXOVALERATE-DEHYDROGENASE-RXN,RXN-8775; SABIO-RK 769; BRENDA BR29396
Gene names in square brackets are Swiss-Prot proteins with that EC number.

Pathway: D-galactarate degradation II (MetaCyc pathway; reactions matched in BKMS-react)